Deleted entry
EC 1.3.1.55
Class: Oxidoreductases > Acting on the CH-CH group of donors > With NAD+ or NADP+ as acceptor

Comment
* Deleted entry: cis-1,2-dihydroxycyclohexa-3,5-diene-1-carboxylate dehydrogenase. Enzyme is identical to EC 1.3.1.25, 1,6-dihydroxycyclohexa-2,4-diene-1-carboxylate dehydrogenase

History
* EC 1.3.1.55 created 1999, deleted 2004
